Tolazamide Action Pathway (SMP0126144, PW127726)

Organism: Homo sapiens
Category: Metabolite Pathway / Drug Action

Description:
Tolazamide is an hypoglycemic agent from the sulfonylurea class used in the treatment of non insulin dependent diabetes mellitus type II. Tolazamide lowers blood glucose by stimulating the release of insulin from the pancreas, an effect dependent upon functioning beta cells in the pancreatic islets. This drug binds to ATP-sensitive potassium-channel receptors on the pancreatic cell surface (known as the sulfonylurea receptor 1 (SUR1) subunit (Kir6.2)), reducing potassium conductance and causing depolarization of the membrane. This depolarization stimulates the calcium ion influx through voltage-sensitive calcium channels thus raising intracellular concentrations of calcium ions. The higher concentration of intracellular calcium ions induces the secretion (exocytosis) of insulin into the blood. Tolazamide is administered as an oral tablet.

Proteins:
ATP-binding cassette sub-family C member 8 (ABCC8, Q09428); Voltage-dependent P/Q-type calcium channel subunit alpha-1A (CACNA1A, O00555); Voltage-dependent L-type calcium channel subunit beta-1 (CACNB1, Q02641); Voltage-dependent calcium channel subunit alpha-2/delta-2 (CACNA2D2, Q9NY47); Solute carrier family 2, facilitated glucose transporter member 2 (SLC2A2, P11168); Insulin (INS, P01308)

Compounds and other labels in the diagram:
Adenosine triphosphate; Calcium; Conformational Change; D-Glucose; Glucose; Insulin; Potassium; Tolazamide

References:
PMID 29126136, PMID 8237731, PMID 15901207, PMID 8799949, PMID 10354277, PMID 21671119, PMID 16554811, PMID 7716548, PMID 11176968, PMID 10049321, PMID 8898206, PMID 1385409, PMID 1309651, PMID 7916667, PMID 9880589, PMID 10766861, PMID 10762351, PMID 3399500